Target: SRRM2
Organism: Homo sapiens
Identifier: Q9UQ35
Protein name: Serine/arginine repetitive matrix protein 2

Regulation collected from pathway and interaction resources:
- ATM (Serine-protein kinase ATM) acts on SRRM2 [NetworKIN, SPIKE; PMID 17570479, 17525332]
- ATR (Serine/threonine-protein kinase ATR) acts on SRRM2 [SPIKE; PMID 18077418]
- Signalling regulators without a cited paper, each acts on SRRM2: CDK1, CHEK1, MTOR [HPRD, PhosphoSite, iPTMnet, phosphoELM]
- Transcription factors without a cited paper, each regulates transcription of SRRM2: E2F4 [PAZAR, RegNetwork, TRED, DoRothEA confidence A]
- Phosphorylation at Thr866 by CDK1 [HPRD, PhosphoSite, phosphoELM]
- Phosphorylation at Ser1318 by MTOR [HPRD, PhosphoSite, phosphoELM]
- Phosphorylation at Ser1326 by MTOR [HPRD, PhosphoSite, phosphoELM]
- Phosphorylation at Ser1329 by MTOR [HPRD, PhosphoSite, phosphoELM]
- Phosphorylation at Thr1413 by CDK1 [HPRD, PhosphoSite, phosphoELM]
- Phosphorylation at Ser1497 by CHEK1 [HPRD, PhosphoSite, phosphoELM]
- Phosphorylation at Ser1499 by CHEK1 [HPRD, PhosphoSite, phosphoELM]
- Phosphorylation at Thr2252 by CHEK1 [HPRD, PhosphoSite]
- Phosphorylation at Ser2280 by CHEK1 [PhosphoSite]
- Phosphorylation at Ser2388 by CHEK1 [HPRD, PhosphoSite]
- Binding partners, no direction known: PNN [HPRD, Lit-BM-17; PMID 14578391, 16159877]; SNIP1 [HINT, IntAct, Lit-BM-17; PMID 33961781, 22365833, 26186194]; SRSF4 [HINT, IntAct; PMID 33961781, 22365833]; YWHAB [DOMINO, HINT, HPRD, IntAct, SPIKE; PMID 15324660, 17353931, 17145710]; YWHAG [DOMINO, HINT, HPRD, IntAct, SPIKE; PMID 15324660, 17353931, 33961781, 17145710]

Intercellular roles and location: intracellular
NetPath pathways: Thymic stromal lymphopoietin (TSLP)